MNXR186882: reaction in the MetaNetX namespace

Reaction: 5 H(+) (MNXM1) + 6 Reduced-ferredoxins (MNXM681091) + 3 O2 (MNXM735438) + cholest-4-en-3-one (MNXM973) = 6 Oxidized-ferredoxins (MNXM588581) + (25S)-3-oxocholest-4-en-26-oate (MNXM725965) + 4 H2O (WATER)
Mass and charge balanced.
Compounds:
- H(+) (MNXM1; mnx:PROTON), H, charge 1, SMILES [H+]
- Reduced-ferredoxins (MNXM681091; seedM:cpd28082), Fe2S2*8, charge 5, SMILES [*][*][Fe+2]1([*][*])S[Fe+3]([*][*])([*][*])S1
- O2 (MNXM735438; chebi:15379), O2, charge 0, SMILES O=O
- cholest-4-en-3-one (MNXM973; chebi:16175), C27H44O, charge 0, SMILES CC(C)CCC[C@@H](C)[C@H]1CC[C@H]2[C@@H]3CCC4=CC(=O)CC[C@]4(C)[C@H]3CC[C@]12C
- Oxidized-ferredoxins (MNXM588581; seedM:cpd27757), Fe2S2*8, charge 6, SMILES [*][*][Fe+3]1([*][*])S[Fe+3]([*][*])([*][*])S1
- (25S)-3-oxocholest-4-en-26-oate (MNXM725965; chebi:71541), C27H41O3, charge -1, SMILES C[C@H](CCC[C@H](C)C(=O)[O-])[C@H]1CC[C@H]2[C@@H]3CCC4=CC(=O)CC[C@]4(C)[C@H]3CC[C@]12C
- H2O (WATER; mnx:WATER), H2O, charge 0, SMILES [H]O[H]

The same reaction in each source database:
- ModelSEED rxn46451: 3 O2 + 5 H+ + Cholestenone + 6 Reduced-ferredoxins = 4 H2O + 3-oxocholest-4-en-26-oate + 6 Oxidized-ferredoxins
